muscle_autoregulatory_local_blood_flow_control_model (CellML model, repository biosimulations/biosimulations-physiome)

The circulatory system is divided into three separate parts for blood flow control: (1) the kidneys which are presented in an entirely separate section of this model; (2) non-muscle local blood flow control; and (3) muscle local blood flow control. Muscle Autoregulatory Local Blood Flow Control Autoregulation in the muscles is similar to that in the non-muscle tissues except that only two parallel autoregulatory circuits are given. One of these is an extremely short-term autoregulatory circuit that allows rapid adjustment of muscle blood flow to muscle metabolism during muscle activity, and the other is a very long-term autoregulatory circuit.
Encapsulation grouping component containing all the components in the Muscle Autoregulatory Local Blood Flow Control Model. The inputs and outputs of the Muscle Autoregulatory Local Blood Flow Control Model must be passed by this component.
ARM1: Calculation of the driving force for autoregulation in the muscles (PDO) by subtracting a set-point value from the pressure of oxygen in the muscle tissues (PMO).
ARM1: Calculation of the driving force for autoregulation in the muscles (PDO) by subtracting a set-point value from the pressure of oxygen in the muscle tissues (PMO).
Containment grouping component for "M_ST_sensitivity_control" and "M_ST_time_delay_and_damping".
ARM2 and ARM3: Sensitivity control for the short-term muscle autoregulation, controlled by the variable (POM), and the driving output oxygen pressure is the variable POE.

Component M_autoregulatory_driving_force
  PDO = PMO - 38
Component M_ST_sensitivity_control
  POE = PDO * POM + 1
Component M_ST_time_delay_and_limit
  values: AMM1T = AMM1T_init
  d(AMM1T)/dtime = (POE * 1 - AMM1T) / A4K
  AMM1 = {AMM4 if AMM1T < AMM4; otherwise AMM1T}
Component M_LT_sensitivity_control
  POF = POM2 * PDO + 1
Component M_LT_time_delay
  values: AMM2 = AMM2_init
  d(AMM2)/dtime = (POF * 1 - AMM2) / A4K2
Component global_M_blood_flow_autoregulation_output
  AMM = AMM1 * AMM2